Organism: Aspergillus clavatus NRRL 1
Core enzymes: PR-PKS

Genes, in cluster order
- patA (ACLA_093560; EAW11657.1): acetate transporter PatA
- patB (ACLA_093570; EAW11658.1): carboxypeptidase PatB
- patC (ACLA_093580; EAW11659.1): major facilitator superfamily transporter PatC
- patD (ACLA_093590; EAW11660.1): alcohol dehydrogenase PatD
- patE (ACLA_093600; EAW11661.1): glucose-methanol-choline family oxidoreductase PatE
- patF (ACLA_093610; EAW11662.1): hypothetical protein PatF
- patG (ACLA_093620; EAW11663.1): decarboxylase PatG
- patH (ACLA_093630; EAW11664.1): cytochrome P450 monooxygenase PatH
- patI (ACLA_093640; EAW11665.1): cytochrome P450 monooxygenase PatI
- patJ (ACLA_093650; EAW11666.1): cupin domain-containing protein PatJ
- patK (ACLA_093660; EAW11667.1): polyketide synthase PatK
- patL (ACLA_093670; EAW11668.1): transcription factor PatL
- patM (ACLA_093680; EAW11669.1): ABC transporter PatM
- patN (ACLA_093690; EAW11670.1): short-chain dehydrogenase/reductase PatN
- patO (ACLA_093700; EAW11671.1): FAD-linked oxidoreductase PatO

References: PMID 19383676, doi:10.1099/mic.0.024836-0

The cluster makes patulin (FunBGCs FBGC00332).